# The Cyclodextrin Porin (CDP) Family (TC 1.B.26)

Transporter Classification Database family. Class 1: Channels/Pores; subclass 1.B: β-Barrel Porins. Superfamily: Outer Membrane Pore-forming Protein I (OMPP-I) Superfamily.

A single functionally characterized protein, the CymA cyclodextrin porin of Klebsiella oxytoca, comprises the CDP family. Cyclodextrins (CDs) are cylindrically shaped oligosaccharides made up of six (α-CD), seven (β-CD) or eight (γ-CD) glucosyl residues. The hydroxyl groups border the outside of the ring forming water soluble molecules with hydrophobic cavities. They are formed from starch by microorganisms in reactions catalyzed by cyclodextrin glucanotransferases which are secreted into the medium where they make the cyclodextrins that can be taken up and used as sources of carbon and energy. They cross the outer bacterial membrane via the CD porin, CymA of K. oxytoca. This porin can also transport linear maltodextrins (Pajatsch et al., 1999).

CymA is not recognizably homologous to other characterized porins, but it resembles them in that (1) it is rich in antiparallel β-sheets, (2) it is a component of the outer membrane, and (3) it is processed from a precursor having a signal peptide. CymA, reconstituted in lipid bilayers, conducts ions blocked by the presence of cyclodextrins (CDs) (K= 28 μM) Cyclodextrins bind with high stability, but straight chained (linear) maltooligosaccharides also bind (Orlik et al., 2003). It forms a homotetramer with a central pore, and therefore lacks the typical trimeric structure of most porins. The CDP family is distantly related to the OmpG and OmpL porins in the OmpG family (1.B.21).

The generalized transport reaction catalyzed by CymA is:

Cyclodextrin (out) or linear maltodextrin (out) cyclodextrin (in) or linear maltodextrin (in)